EC 3.5.1.76: Arylalkyl acylamidase (BRENDA)
Reaction: N-Acetylarylalkylamine + H2O = arylalkylamine + acetate
Class: Hydrolases > Acting on carbon-nitrogen bonds, other than peptide bonds > In linear amides
Synonyms: Arylalkyl acylamidase

Shimizu, S.; Ogawa, J.; Chung, M.C.M.; Yamada, H. Purification and characterization of a novel enzyme, arylalkyl acylamidase, from Pseudomonas putida Sc2 (1992), Eur. J. Biochem., 209, 375-382.
Organisms: Pseudomonas putida, Pseudomonas putida Sc2
Substrates and products: (R)-N-acetyl-1-methyl-3-phenylpropylamine + H2O -> (S)-1-methyl-3-phenylpropylamine + acetate [Pseudomonas putida]; Acetic acid 2-phenylethyl ester + H2O -> ? [Pseudomonas putida]; Acetic acid 3-phenylpropyl ester + H2O -> ? [Pseudomonas putida]; Melatonin + H2O -> ? [Pseudomonas putida]; no activity with acetanilide derivatives [Pseudomonas putida, Pseudomonas putida Sc2]; N-Acetyl-1-methyl-3-phenylpropylamine + H2O -> (S)-1-Methyl-3-phenylpropylamine + acetate ((R)-isomer) [Pseudomonas putida, Pseudomonas putida Sc2]; N-Acetyl-2-phenylethylamine + H2O -> 2-Phenylethylamine + acetate [Pseudomonas putida, Pseudomonas putida Sc2]; N-Acetyl-3-phenylpropylamine -> ? [Pseudomonas putida, Pseudomonas putida Sc2]; N-Acetylbenzylamine + H2O -> ? [Pseudomonas putida, Pseudomonas putida Sc2]; N-acetyldopamine + H2O -> ? [Pseudomonas putida]; N-Acetylserotonin + H2O -> ? [Pseudomonas putida]
Metals and ions: CdCl2 (activates) [Pseudomonas putida]; CoCl2 (activates) [Pseudomonas putida]; CuSO4 (activates) [Pseudomonas putida]; MgCl2 (activates) [Pseudomonas putida]; MnCl2 (activates) [Pseudomonas putida]; NiCl2 (activates) [Pseudomonas putida]; ZnSO4 (activates) [Pseudomonas putida]
Inhibitors (-): 1,10-phenanthroline [Pseudomonas putida]; 2,2'-dipyridyl [Pseudomonas putida]; 5,5'-dithiobis(2-nitrobenzoic acid) (weak) [Pseudomonas putida]; Ag2SO4 [Pseudomonas putida]; HgCl2 [Pseudomonas putida]; iodoacetate (weak) [Pseudomonas putida]; N-bromosuccinimide [Pseudomonas putida]; NEM [Pseudomonas putida]; PCMB [Pseudomonas putida]; phenylhydrazine [Pseudomonas putida]; Semicarbazide [Pseudomonas putida]
KM: 0.31 mM for N-acetyl-2-phenylethylamine [Pseudomonas putida]; 0.34 mM for N-acetylserotonin [Pseudomonas putida]; 1.5 mM for Melatonin [Pseudomonas putida]; 1.6 mM for N-Acetyl-3-phenylpropylamine [Pseudomonas putida]; 5 mM for N-acetyldopamine [Pseudomonas putida]; 8.9 mM for (R)-N-acetyl-1-methyl-3-phenylpropylamine [Pseudomonas putida]; 41 mM for N-Acetylbenzylamine [Pseudomonas putida]
Specific activity: 6.25 µmol/min/mg [Pseudomonas putida]
Localisation: extracellular [Pseudomonas putida]
Source tissue: culture medium [Pseudomonas putida]
Subunits: tetramer (4 * 42000, SDS-PAGE) [Pseudomonas putida]; tetramer (4 * 42630, SDS-PAGE) [Pseudomonas putida]
Molecular weight: 42000 Da (4 * 42000, SDS-PAGE) [Pseudomonas putida]; 42630 Da (4 * 42630, SDS-PAGE) [Pseudomonas putida]; 150000 Da (gel filtration) [Pseudomonas putida]
pH optimum: 8 (with N-acetyl-2-phenylethylamine as substrate) [Pseudomonas putida]
pH range: 6-10 (pH 6.0: about 50% of maximal activity, pH 10: about 40% of maximal activity, with N-acetyl-2-phenylethalamine as substrate) [Pseudomonas putida]
Temperature optimum: 70 °C [Pseudomonas putida]
Temperature range: 55-75 °C (55°C: about 45% of maximal activity, 75°C: about 20% of maximal activity) [Pseudomonas putida]
pH stability: 7 (30°C, 30 min, most stable under alkaline conditions) [Pseudomonas putida]
Thermal stability: 60 °C (pH 7.0, stable below) [Pseudomonas putida]

Ogawa, J.; Shimizu, S.; Yamada, H. Enzymatic asymetric synthesis of alpha-methyl arylalkylamines and alpha-methyl arylalkylalcohols by arylalkyl acylamidases (1994), Bioorg. Med. Chem., 2, 429-432.
Organisms: Pseudomonas putida, Pseudomonas putida Sc2
Substrates and products: N-Acetyl-1-methyl-3-phenylpropylamine + H2O -> (S)-1-Methyl-3-phenylpropylamine + acetate [Pseudomonas putida, Pseudomonas putida Sc2]
Localisation: extracellular [Pseudomonas putida]
Source tissue: culture medium [Pseudomonas putida]